Pathway: L-histidine degradation into L-glutamate
Organism: Shewanella denitrificans (strain OS217 / ATCC BAA-1090 / DSM 15013)

Class: Amino-acid degradation

Sub-pathway: N-formimidoyl-L-glutamate from L-histidine
Step 3 of 3: Imidazolonepropionase, gene hutI (Sden_0081), UniProt Q12T48, EC 3.5.2.7
  4-imidazolone-5-propanoate + H2O = N-formimidoyl-L-glutamate [RHEA:23660]
  Cofactors: Zn(2+), Fe(3+)
  Location: Cytoplasm
  Function: Catalyzes the hydrolytic cleavage of the carbon-nitrogen bond in imidazolone-5-propanoate to yield N-formimidoyl-L-glutamate. It is the third step in the universal histidine degradation pathway.
  Evidence for the pathway: by sequence model
